# WD repeat CDC20/Fizzy
Organism: Homo sapiens
Source: UniProt family, family

Members (3):
- CDC20, CDC20B, FZR1